plata_orig_xml (BioModels MODEL2408040005): AminoAcids GluMetabolism
Organism: an unnamed organism
14 reactions and 15 genes.

- H2O + Nicotinamide adenine dinucleotide phosphate + glu_L ⇌ Nicotinamide adenine dinucleotide phosphate reduced + akg + nh3 in the apicoplast. GLUDy[ap] (EC 1.4.1.4), encoded by PF14_0286.
- 2_Oxoglutarate + L_Glutamine + H + Nicotinamide adenine dinucleotide reduced → 2 L_Glutamate + Nicotinamide adenine dinucleotide in the cytoplasm. glutamate synthase (NADH) (EC 1.4.1.14), encoded by PF14_0334.
- ATP + L_Glutamate + Ammonium → ADP + L_Glutamine + H + Phosphate in the cytoplasm. Glutamate-ammonia ligase (EC 6.3.1.2), encoded by PFI1110w.
- D Fructose 6 phosphate + L_Glutamine → D Glucosamine 6 phosphate + L_Glutamate in the cytoplasm. glutamine-fructose-6-phosphate transaminase (isomerizing) (EC 2.6.1.16), encoded by PF10_0245.
- ATP + L_Cysteine + L_Glutamate → ADP + gamma L Glutamyl L cysteine + H + Phosphate in the cytoplasm. Glutamate-cysteine ligase (EC 6.3.2.2), encoded by PFI0925w.
- L_Glutamate + H2O + Nicotinamide adenine dinucleotide → 2_Oxoglutarate + Nicotinamide adenine dinucleotide reduced + nh3 in the cytoplasm. Glutamate dehydrogenase  NAD (EC 1.4.1.2), encoded by PF08_0132.
- L_Glutamate + H2O + Nicotinamide adenine dinucleotide phosphate ⇌ 2_Oxoglutarate + Nicotinamide adenine dinucleotide phosphate reduced + nh3 in the cytoplasm. Glutamate dehydrogenase (NADP) (EC 1.4.1.4), encoded by PF14_0164.
- 2_Oxoglutarate + L_Tyrosine ⇌ L_Glutamate + 34hpp in the cytoplasm. Tyrosine transaminase (EC 2.6.1.5), encoded by PFB0200c.
- 2_Oxoglutarate + L_Aspartate ⇌ L_Glutamate + Oxaloacetate in the cytoplasm. Aspartate transaminase (EC 2.6.1.1), encoded by PFB0200c.
- ADP + L_Glutamate + Phosphate + glntrna ⇌ ATP + L_Glutamine + L Glutamyl tRNA Glu in the cytoplasm. GLNGLU (EC 6.3.5.7), encoded by (PFD0780w) and (PFF1395c).
- ATP + L_Glutamine + H2O + Xanthosine 5 phosphate → AMP + L_Glutamate + GMP + 2 H + Diphosphate in the cytoplasm. GMP synthase (glutamine-hydrolysing) (EC 6.3.5.2), encoded by PF10_0123.
- ATP + L_Glutamate + tRNA_Glu → AMP + L Glutamyl tRNA Glu + Diphosphate in the cytoplasm. Glutamyl-tRNA synthetase (EC 6.1.1.17), encoded by (MAL13P1_281) or (PF13_0257).
- 2 ATP + L_Glutamine + H2O + Bicarbonate → 2 ADP + Carbamoyl_phosphate + L_Glutamate + 2 H + Phosphate in the cytoplasm. Carbamoyl-phosphate synthase (glutamine-hydrolysing) (EC 6.3.5.5), encoded by PF13_0044.
- ATP + L_Glutamine + tRNA_Gln → AMP + Diphosphate + glntrna in the cytoplasm. Glutaminyl-tRNA synthetase (EC 6.1.1.18), encoded by PF13_0170.

Genes: PF14_0334, PFI1110w, PF10_0245, PFI0925w, PF10_0123, PF13_0044, PF08_0132, PF14_0164, PF14_0286, PFB0200c, PF13_0170, PFD0780w, PFF1395c, MAL13P1_281, PF13_0257